propionaldehyde
organism not stated, Comparative Toxicogenomics Database, MeSH C005556

Interactions in context:
- Lactones analog inhibits the reaction [ALDH2 protein results in increased oxidation of propionaldehyde] (PMID 25641190)
